The Two Tunnel Gated C-terminal Processing Protease (CTP) Family (TC 9.B.174)
============================================================

Transporter Classification Database family. Class 9: Incompletely Characterized Transport Systems; subclass 9.B: Putative transport proteins. 9 transport systems.

9.B.174.1.1  The C-terminal processing protease, CtpB (YvjB). Crystal structures reflecting distinct functional states show that CtpB constitutes a ring-like protein scaffold penetrated by two narrow tunnels. Access to the proteolytic sites sequestered within these tunnels is controlled by PDZ domains that rearrange upon substrate binding. Accordingly, CtpB resembles a minimal version of a self-compartmentalizing protease regulated by a unique allosteric mechanism (Mastny et al. 2013). May show limited sequence similarity with 8.A.24.1.1. The transmembrane domain serves as a receptor for the LsbB bacteriocin in Lactococcus lactis (Miljkovic et al. 2016).
  Example: CtpB of Bacillus subtilis [Firmicutes]
  Protein: ctpB (O35002) - Carboxy-terminal processing protease CtpB - Bacillus subtilis (strain 168) - 1 TMS - Forespore intermembrane space
  Structures: 4C2C, 4C2D, 4C2E, 4C2F, 4C2G, 4C2H

9.B.174.1.2  Tail-specific protease, Prc or Tsp, of 682 aas and 1 N-terminal TMS. Similar to 9.B.174.1.1 only in the central hydrophilic region. Prc, together with an outer membrane lipoprotein, NlpI, contributes to growth and enlargement of the peptidoglycan sacculus by modulating the cellular levels of the cross-link-cleaving hydrolase, MepS. It thus contributes to growth and enlargement of the PG sacculus (Singh et al. 2015).
  Example: Prc of E. coli
  Protein: prc (P23865) - Tail-specific protease - Escherichia coli (strain K12) - Cell inner membrane / Peripheral membrane protein / Periplasmic side
  Structures: 5WQL, 6IQQ, 6IQR, 6IQS, 6IQU

9.B.174.1.3  S41 family peptidase of 554 aas and one N-terminal TM
  Example: Peptidase of Alistipes finegoldii
  Substrates: peptide
  Protein: WP_014775235.1 - S41 family peptidase - Alistipes finegoldii - 1 TMS

9.B.174.1.4  Carboxyl-terminal-processing peptidase 3, chloroplastic of 523 aas and 1 N-terminal TM
  Example: Peptidase of Oryza sativa
  Substrates: protein
  Protein: XP_015643584.1 - carboxyl-terminal-processing peptidase 3, chloroplastic - Oryza sativa Japonica Group

9.B.174.2.1  S41 family peptidase of 377 aas with one N-terminal TMS.
  Example: UP of Sphingomonas sp. 35-24ZXX
  Protein: WP_081985196.1 - hypothetical protein - Sphingomonas sp. 35-24ZXX

9.B.174.2.2  Uncharacterized protein of 730 aas and 1 N-terminal TMS. Only the C-terminal sequence is similar to other members of this family.
  Example: UP of Arsukibacterium ikkense
  Protein: WP_052749134.1 - hypothetical protein - Arsukibacterium ikkense

9.B.174.2.3  Interphotoreceptor retinoid binding protein, partial of 409 aa
  Example: Retinoid BP of Abrawayaomys ruschii
  Protein: AFX61578.1 - interphotoreceptor retinoid binding protein, partial - Abrawayaomys ruschii

9.B.174.2.4  Uncharacterized protein of 458 aas and one N-terminal TMS.
  Example: UP of Saccharibacter floricola
  Protein: WP_156809393.1 - hypothetical protein - Saccharibacter floricola - 1 TMS

9.B.174.2.5  S41 family peptidase of 531 aas and 1 N-terminal TMS.
  Example: S41 peptidase of Flavobacterium columnare
  Protein: WP_088466477.1 - S41 family peptidase - Flavobacterium columnare - 2 TMS